9beta,11beta-Epoxy-17beta-hydroxy-17-methylandrost-4-en-3-one
KEGG compound C15192

[Properties]
* Formula: C20H28O3
* Exact mass: 316.2038
* Mol weight: 316.43

[Cross-references]
* PubChem: 17396189
* NIKKAJI: J2.790.751B
